Methanofuran biosynthesis in Methanoculleus marisnigri (strain ATCC 35101 / DSM 1498 / JR1)

Class: Cofactor biosynthesis

Member: Probable L-tyrosine/L-aspartate decarboxylase, gene mfnA (Memar_1848), UniProt A3CWM4, EC 4.1.1.11, 4.1.1.25
  L-tyrosine + H(+) = tyramine + CO2 [RHEA:14345]
  L-aspartate + H(+) = beta-alanine + CO2 [RHEA:19497]
  Cofactors: pyridoxal 5'-phosphate
  Evidence for the pathway: by sequence model
